AR (Homo sapiens): relations recorded in Comparative Toxicogenomics Database (part 2 of 2)
Gene-to-gene relations here were derived automatically, often by joining two papers through a shared chemical. They need not mean that one gene acts on the other.

AR is affected by Itraconazole; LY294002 [PMID 16472761, 18486176, 19059400]; Lactic Acid [PMID 30851411]; Lanoconazole; Laurolactam; M1 [PMID 11403899, 11861974]; M2 [PMID 11403899, 11861974, 12377982]; MC-4379 [PMID 18324785]; MK 571; Melengestrol acetate [PMID 28478275, 33049310]; Metenolone enanthate [PMID 28478275]; Mitotane [PMID 14579009, 26139245, 33049310]; Monobutylphthalate [PMID 19643168, 26922907]; N(alpha)-methyl-L-tryptophan [PMID 31054353]; N,N-diethyl-m-toluamide [PMID 27091632]; N,N-dimethylethanolamine [PMID 18324785]; N-Acetylleucyl-leucyl-methioninal [PMID 18726991]; N-acetyl-L-cysteine [PMID 16928829, 18829485]; N-benzyloxycarbonyl-L-leucyl-L-leucyl-L-leucinal [PMID 12376534, 17723170, 19805354, 24740322, 37019376]; N-methyl-4-phenylpyridinium [PMID 24810058]; Nicotine [PMID 18448488, 20106947]; Nisoldipine [PMID 25257666]; Nivalenol [PMID 27481073]; Nonylphenol [PMID 14754635, 15159206, 16756374, 26867867, 29427707, 33049310]; Nookatone [PMID 18324785].
AR is affected by Norethindrone enanthate [PMID 28478275]; Norethynodrel; Norgestrel; O-Desmethylangolensin; Obacunone [PMID 25592883]; Osajin [PMID 20706672]; Oxabolone cipionate [PMID 28478275]; PCB138 [PMID 18324785, 21357386]; Piperophos; Pirarubicin [PMID 25257666]; Pomiferin [PMID 20706672]; Prulifloxacin [PMID 28478275]; Pyridate; Radon [PMID 30008631]; Resveratrol [PMID 10606230, 15767336, 16118406, 17486135, 17935960, 18454317 and 12 more]; Rhapontigenin [PMID 17692514, 17935960]; Riluzole [PMID 30280407]; Rosavin [PMID 20706672]; S3I-201; Salinomycin [PMID 22215106]; Selenium [PMID 14729601, 16648561]; Temsirolimus; Testosterone propionate [PMID 33049310]; Tetrachlorobisphenol A [PMID 16893599, 21561829, 27561732, 33049310]; Thiamethoxam.
AR is affected by Thiobencarb; Trenbolone acetate [PMID 16818248, 18324785, 20821581]; U0126 [PMID 18448488]; Zinc deficiency [PMID 28086195]; acetic acid [2-[[(5-nitro-2-thiazolyl)amino]-oxomethyl]phenyl] ester; acetochlor [PMID 33049310]; acetophenazine; acridines [PMID 28377212]; acrolein [PMID 32699268]; afimoxifene [PMID 9846162, 15103026, 28248286, 28704378, 33049310]; aflatoxin B1 [PMID 20106945, 27153756, 30157460]; alachlor [PMID 18324785]; aldrin [PMID 21295777, 26022396]; all-trans-phytoene [PMID 17051425]; all-trans-phytofluene [PMID 17051425]; all-trans-retinoic acid [PMID 21934132]; alpha-hexachlorocyclohexane [PMID 10696776, 15064155, 15084347, 21962538, 26022396]; alpha-naphthoflavone [PMID 12970580, 15041469]; alpha-pinene [PMID 32699268]; alsterpaullone [PMID 21111724]; alternariol [PMID 27481073]; amsacrine; androgen [PMID 15378487, 26710974, 28377212]; andrographolide [PMID 23845849]; androst-4-ene-3,17-dione [PMID 15336702].
AR is affected by anthra[1,9-cd]pyrazol-6(2H)-one [PMID 20148354]; anthracen-2-amine [PMID 18324785]; anthracene [PMID 18324785, 28377212, 30980910]; anticonvulsant [PMID 19490052]; apigenin [PMID 16118406, 16860978, 17132221, 33049310]; arsenite(3-) [PMID 32406909]; artesunate; avobenzone; azinphos-methyl [PMID 21310686, 33049310]; beauvericin [PMID 30716354]; benidipine [PMID 25257666]; benomyl [PMID 25324206]; benzene [PMID 21843810]; benzo[a]pyrene [PMID 10771140, 12799773, 15041469, 15589981, 18324785, 20624995 and 7 more]; benzo[b]fluoranthene [PMID 28728110]; benzo[e]pyrene [PMID 30157460]; benzoates [PMID 29472718]; benzophenones [PMID 18324785]; beta-Zearalanol [PMID 25455890]; beta-carotene [PMID 17051425]; beta-hexachlorocyclohexane [PMID 15064155, 26022396, 33207735]; betamethasone; bexarotene; bicalutamide [PMID 10053169, 11751618, 11845989, 11956172, 11981028, 12114440 and 31 more]; biphenyl-2,2'-diol [PMID 18324785].
AR is affected by biphenyl-2-ol [PMID 21310686]; biphenyl-4,4'-diol; biphenyl-4-ol [PMID 16916032, 33049310]; bis(2-ethylhexyl) phthalate [PMID 19643168, 20943248, 25369342, 28571686, 29688563]; bisphenol A [PMID 9846162, 11403899, 12402979, 12810577, 14754635, 14975756 and 63 more]; bisphenol A dimethacrylate [PMID 18324785]; bisphenol F [PMID 15110108, 18973785, 24563381, 25576683, 27561732, 29392883 and 2 more]; bisphenol F diglycidyl ether; bitertanol [PMID 23871939]; bornane-2,3-dione [PMID 11985887]; bortezomib [PMID 30818834]; bromuconazole [PMID 33049310]; budesonide [PMID 18324785]; busulfan [PMID 18324785]; butachlor [PMID 20143881]; butanal [PMID 26079696]; butylated hydroxyanisole [PMID 10696776, 14579009, 16756374]; butyric acid [PMID 15103026, 23524101]; cadmium atom [PMID 16635015, 28176351]; cadmium dichloride [PMID 11751618, 17066326, 25014244, 37482142]; calcitriol [PMID 9231780, 10875257, 21592394]; camptothecin; capillarisin [PMID 24333736]; capsaicin [PMID 16540674, 19059400]; capsazepine [PMID 19059400].
AR is affected by carbamazepine [PMID 28728110]; carfilzomib [PMID 30818834]; celastrol [PMID 17010675, 18726991]; chlordecone [PMID 10696776, 29162470, 33049310]; chlornitrofen [PMID 12676605]; chlorobenzenes [PMID 21295777]; chlorogenic acid [PMID 20706672]; chloropropylate [PMID 15064155]; chloroquine [PMID 30280407]; chlorpropham [PMID 21310686]; chlorpyrifos [PMID 28728110, 35457321]; chlorpyrifos-methyl; chlozolinate [PMID 18324785]; chromium(6+) [PMID 27323401]; chrysene [PMID 12799773, 18324785]; ciclopirox; cisplatin [PMID 20106947, 27392435]; clomiphene [PMID 33049310]; clorgyline [PMID 19691856]; cobalt dichloride [PMID 19320972, 23212659]; colforsin daropate hydrochloride [PMID 16751804, 17219378]; copper(II) chloride [PMID 19789329]; corticosterone [PMID 18324785, 21543282, 29162470, 29625166]; cortisol [PMID 15084347]; cosmetic [PMID 18324785].
AR is affected by coumaphos [PMID 33049310]; coumarin 460 [PMID 28478275]; coumestrol [PMID 11867264, 16118406, 29162470]; curcumin [PMID 12497104, 18676361, 18719366, 22258452, 27132804]; cyanophos; cyclopentanes [PMID 18324785]; cyclosporin A [PMID 20106945, 27989131]; cyfluthrin [PMID 20410157]; cyhalothrin [PMID 20410157, 21310686]; cypermethrin [PMID 16857237, 17980950, 18324785, 20410157, 22172556, 22664485 and 1 more]; cyprodinil [PMID 21310686, 28728110, 28803809]; cyproterone acetate [PMID 10053169, 11751618, 15084347, 15110108, 15336702, 15483189 and 8 more]; cytochalasin D [PMID 28086195]; daidzein [PMID 11403899, 16118406, 17252558, 17266178, 18937077, 19161236 and 3 more]; danazol [PMID 21543282]; daunorubicin [PMID 25257666]; deguelin [PMID 19139008, 27255535]; dehydroepiandrosterone [PMID 25969534, 33049310]; delta-hexachlorocyclohexane [PMID 10696776, 15064155, 26022396]; deltamethrin [PMID 20410157]; deoxynivalenol [PMID 27481073]; dexamethasone [PMID 15084347, 15862955, 16303967, 18324785, 19681914, 28803809]; diallyl trisulfide [PMID 19622577]; diarylheptanoid [PMID 19654927]; diazinon [PMID 28728110].
AR is affected by dibenz[a,h]anthracene [PMID 10771140, 28377212, 28803809]; dibutyl phthalate [PMID 15840436, 19643168, 20943248, 26867867, 28571686, 33049310 and 1 more]; dichlorvos [PMID 17219378]; diclofenac [PMID 29777833]; dicofol [PMID 15064155, 18324785, 21310686]; dieldrin [PMID 18324785, 21295777, 26022396]; diethyl phthalate [PMID 20943248, 28571686]; diethylstilbestrol [PMID 15316697, 18324785, 19161236, 26867867, 29162470]; difenoconazole [PMID 12711008]; digitoxin; diisobutyl phthalate [PMID 15840436, 28571686]; dimethomorph [PMID 21310686, 33049310]; dimethyl sulfoxide [PMID 28377212]; diniconazole [PMID 33049310]; dioxygen [PMID 25297617]; dipentyl phthalate [PMID 15840436, 28571686, 33049310]; dipotassium bis[mu-tartrato(4-)]diantimonate(2-) trihydrate [PMID 29462692]; disodium selenite [PMID 16928829, 17346688, 18760546]; disulfiram [PMID 19789329, 33049310]; diuron [PMID 18324785, 33049310]; dorsomorphin [PMID 27188386]; doxorubicin [PMID 25257666, 29803840]; drospirenone [PMID 28478275]; dutasteride [PMID 17636412, 24323034]; emetine.
AR is affected by emodin [PMID 19161236, 23212659]; endocrine disruptor [PMID 25198161]; endosulfan [PMID 9860891, 14975756, 15064155, 18324785, 21310686, 25077688 and 3 more]; endrin [PMID 26022396, 26139245]; enilconazole [PMID 18324785, 21310686, 33049310]; enzacamene [PMID 12765243, 24004914]; enzalutamide [PMID 24740322, 24759320, 25970160, 27994731, 28757136, 32184358 and 2 more]; epoxiconazole [PMID 18324785, 20132345]; equilin [PMID 28478275, 33049310]; equol [PMID 16118406, 23857583]; estriol [PMID 18324785, 28803809]; estrone [PMID 33049310]; ethion [PMID 15064155]; ethoxyquin [PMID 21310686]; ethyl myristate; ethylparaben [PMID 29162470]; ethynodiol diacetate [PMID 28478275]; etofenprox; etoposide [PMID 18726991, 28377212, 30818834]; etoposide phosphate; eugenol; exemestane [PMID 28478275]; felodipine [PMID 25257666]; fenamiphos [PMID 33049310]; fenarimol [PMID 15064155, 18324785, 26602169, 26812056, 33049310].
AR is affected by fenhexamid [PMID 21310686, 26812056]; fenitrothion [PMID 11222873, 18324785, 21251949, 21310686, 33049310]; fenpyroximate [PMID 30818834]; fenthion [PMID 18324785, 33049310]; fentin acetate [PMID 12711008]; fentin chloride [PMID 33049310]; fenvalerate [PMID 16125883, 16857237, 20410157]; finasteride [PMID 18324785, 20132345, 33049310]; fipronil [PMID 27091632, 28728110]; fisetin [PMID 18922931]; flame retardant [PMID 15483189, 16005038, 18324785]; flucythrinate; fludioxonil [PMID 21310686, 26812056, 33049310]; fludrocortisone; flufenamic acid [PMID 10537180]; fluoranthene [PMID 18324785, 30980910, 33049310]; fluorotelomer alcohol [PMID 17603182]; fluoxastrobin [PMID 30818834]; fluphenazine; flutamide [PMID 9846162, 10696776, 11118046, 11956172, 11981028, 12730620 and 32 more]; fluticasone; folic acid [PMID 25841994]; food additive [PMID 18324785]; formestane [PMID 29702199]; fulvestrant [PMID 11867264, 15026081, 15103026, 15171712, 15316697, 17692514 and 8 more].
AR is affected by galaxolide [PMID 29427707]; gamma-linolenic acid [PMID 18324785]; gamma-terpinene [PMID 31393563]; ganoderol B [PMID 17499997]; gedunin [PMID 17010675]; gefitinib [PMID 29383186]; gemcitabine [PMID 22348037]; genistein [PMID 11403899, 11880592, 12391264, 14871586, 16118406, 16443925 and 15 more]; gestodene; ginsenoside Re; glutathione disulfide [PMID 28478275]; glycyrrhizinic acid [PMID 28478275]; heptachlor [PMID 15064155, 26022396, 26139245]; herbicide [PMID 19539684]; hexachlorocyclohexane [PMID 15064155, 21295777, 26022396, 26139245]; hexestrol [PMID 29162470, 33049310]; hydrogen peroxide; hydroxyflutamide [PMID 10053169, 11751618, 11861974, 11861975, 12730620, 15084347 and 15 more]; idarubicin [PMID 25257666]; imidacloprid [PMID 35457321]; indirubin-3'-monoxime [PMID 21111724]; indole-3-methanol [PMID 16082211]; iodoform [PMID 22083529]; iprodione [PMID 19564212, 33049310]; irilone [PMID 23982890].
AR is affected by isofenphos; isovitexin 8-C-beta-glucoside [PMID 21803027]; kaempferol [PMID 16118406, 18937077, 29162470]; kenpaullone [PMID 21111724]; ketoconazole [PMID 11118046, 18324785, 24323034, 26867867, 29162470]; kresoxim-methyl [PMID 30818834]; lacidipine [PMID 25257666]; leptomycin B [PMID 21980429]; leptophos [PMID 15064155]; lercanidipine [PMID 25257666]; levonorgestrel; linalool [PMID 31393563]; linalyl acetate [PMID 31393563]; linuron [PMID 10910998, 10964759, 11861974, 18324785, 18486176, 21251949 and 4 more]; lipopolysaccharide [PMID 21586572, 21595956, 22118570]; liquiritigenin [PMID 25106122]; lithocholic acid [PMID 15206167]; loteprednol etabonate; luteolin [PMID 16860978]; luteolin 7-O-beta-D-glucoside [PMID 31381935]; lycopene [PMID 16886892, 17051425]; malathion [PMID 23871939]; mancozeb [PMID 23871939, 33396126]; manidipine [PMID 25257666]; medroxyprogesterone.
AR is affected by medroxyprogesterone acetate [PMID 11861974]; mefenacet; megestrol acetate; melphalan [PMID 22363485]; meprednisone [PMID 18324785]; mestranol [PMID 33049310]; metconazole [PMID 33049310, 37059213]; methapyrilene [PMID 30157460]; methiocarb [PMID 15064155, 18324785, 21310686]; methotrexate; methoxyacetic acid [PMID 15103026, 18486176]; methoxychlor [PMID 11861975, 11861976, 14975756, 15483189, 15589981, 18324785 and 7 more]; methylarsonous acid [PMID 20045430, 22015448]; methyltestosterone [PMID 26867867]; metolachlor [PMID 33049310]; mibolerone [PMID 8798622, 15466214, 15509168, 15661808, 17075824, 17723170 and 2 more]; mifepristone [PMID 11956172, 15589981, 18324785, 21543282]; mirex [PMID 21295777]; mono(2-ethylhexyl) phthalate [PMID 26710974]; monobenzyl phthalate [PMID 28571686]; morin [PMID 24726691]; myclobutanil; mycophenolic acid; n-propyl gallate [PMID 16756374]; nandrolone phenpropionate [PMID 28478275].
AR is affected by naphthalene [PMID 30980910]; napropamide [PMID 33049310]; nebivolol [PMID 19330906]; nevirapine [PMID 19152342]; nickel atom [PMID 24084258, 24768652, 25583101]; nickel sulfate [PMID 22714537]; niclosamide [PMID 24740322, 25970160, 28500234]; nilutamide [PMID 15509168, 16125883, 18324785, 18973785, 21543282, 33049310]; nimodipine [PMID 25257666]; nirogacestat [PMID 30940724]; nitrendipine [PMID 25257666]; nitrobenzenes [PMID 18324785]; nitrofen [PMID 15253041, 18324785, 33049310]; nocodazole [PMID 20807808]; norelgestromin [PMID 17505938]; norethisterone; norethisterone acetate; norgestimate [PMID 17505938, 28478275]; ochratoxin A [PMID 27481073]; octadecanoic acid; organotin compound [PMID 32525019]; oryzalin [PMID 33049310]; oseltamivir; ospemifene [PMID 27163517]; oxandrolone [PMID 17364004].
AR is affected by oxybenzone [PMID 12730620, 33049310]; oxymetholone; ozone [PMID 32699268]; p-tert-Amylphenol [PMID 33049310]; p-tolualdehyde; paclitaxel [PMID 20106947, 20807808]; paracetamol [PMID 21420995, 29777833]; parathion [PMID 17980950]; parathion-methyl [PMID 18324785, 33049310]; paroxetine; pazopanib; pencycuron; pendimethalin [PMID 15064155, 33049310]; pentamidine; perfluorobutyric acid [PMID 29601859]; perfluorohexanoic acid [PMID 29601859]; perfluorooctane-1-sulfonic acid [PMID 29601859]; perfluorooctanoic acid [PMID 29601859]; periciazine; permethrin [PMID 16621434, 16857237, 17980950, 20410157, 28803809]; pesticide [PMID 18324785, 26022396, 29248852]; phenanthrene [PMID 26022396, 30980910, 33049310]; phenobarbital [PMID 19159669, 23091169]; phosalone [PMID 33049310]; phoxim [PMID 33049310].
AR is affected by phthalic acid [PMID 15840436]; picoxystrobin [PMID 30818834]; pirimiphos-methyl [PMID 21310686]; plasticiser [PMID 18324785]; polybromobiphenyl [PMID 19672399, 20943248]; polychlorobiphenyl [PMID 21295777]; polycyclic arene [PMID 12970580]; polyphenol [PMID 29392883]; potassium chromate [PMID 22714537]; prallethrin [PMID 33049310]; prednisolone; prednisone; prochloraz [PMID 12377983, 18324785, 20132345, 20821581, 21251949, 21310686 and 3 more]; procymidone [PMID 10053169, 10188193, 12563111, 15589981, 18324785, 20132345 and 4 more]; progesterone [PMID 9073609, 15084347, 18324785, 21543282, 26867867, 28803809 and 1 more]; propamocarb [PMID 26812056]; propanil [PMID 33049310]; propargite; propiconazole [PMID 18324785, 20132345, 23871939, 26602169, 28728110, 33049310]; propylparaben [PMID 33049310]; propyzamide [PMID 33049310]; prothioconazole [PMID 35048155]; prothiofos [PMID 15064155]; pterostilbene [PMID 23313376]; puerarin [PMID 18937077, 20706672].
AR is affected by pyrene [PMID 18324785, 26022396, 30980910, 33049310]; pyridaben [PMID 30818834]; pyrimethanil [PMID 21310686]; pyrrolidine dithiocarbamate [PMID 16139439]; quercetin [PMID 11238180, 12391264, 15661808, 16118406, 16239064, 17111826 and 8 more]; quercitrin [PMID 25193878]; quinalphos [PMID 15064155]; quinoxyfen [PMID 21310686]; raloxifene hydrochloride [PMID 11867264, 15731164, 16837883, 17654759, 17962382, 27163517]; raspberry ketone; reactive oxygen species [PMID 18829485]; reserpine [PMID 29162470]; rifapentine; rotenone [PMID 30818834]; rubitecan; selenic acid [PMID 22366233]; selenomethionine [PMID 16239064]; silicon dioxide [PMID 25895662]; simvastatin [PMID 19886038]; sirolimus [PMID 18776922, 21036700]; sodium arsenite [PMID 22083529, 22714537]; sophoraflavanone B [PMID 17716812]; spiro compound [PMID 25320076]; spironolactone [PMID 10053169, 15589981, 18324785, 29162470, 33049310]; stanozolol [PMID 28377212].
AR is affected by staurosporine; stilbenoid [PMID 25063218]; sulforaphane [PMID 19805354, 35227738]; sulindac sulfide [PMID 14581372]; sulindac sulfone [PMID 14581372]; sunitinib [PMID 31533062]; superoxide [PMID 16928829]; tamoxifen [PMID 8650195, 14975756, 15316697, 19672399, 26778350, 27163517 and 1 more]; tanespimycin [PMID 17010675]; tea tree oil [PMID 31393563]; tebuconazole [PMID 18324785, 20132345, 21310686, 26602169, 33049310]; temozolomide [PMID 31758290]; teniposide; terbutylazine [PMID 23871939]; testosterone [PMID 9073609, 9710597, 12376534, 12960001, 14628596, 15041469 and 32 more]; testosterone enanthate [PMID 17440010, 21427060, 23085480, 23294483, 25603467]; tetrachlorohydroquinone [PMID 18324785]; tetrachlorvinphos [PMID 33049310]; tetradifon [PMID 26139245]; tetralin [PMID 15737489]; tetramethrin [PMID 12711008, 16621434]; tetraphene [PMID 28377212]; thapsigargin [PMID 30280407]; tibolone [PMID 16720731]; tocopherol [PMID 12032296, 16302272].
AR is affected by tofacitinib [PMID 22348037]; tolclofos-methyl [PMID 15064155]; topotecan [PMID 30818834]; toremifene [PMID 15316697]; toxaphene [PMID 18324785, 21295777, 26022396]; triadimefon [PMID 18324785, 21251949]; triamcinolone; tributyl phosphate [PMID 24051214, 26778350]; tributylstannane [PMID 33049310]; trichostatin A [PMID 15103026, 18092350, 19805354, 24935251, 26272509, 27188386]; triclocarban [PMID 18795164, 20821581, 20943248]; triclosan [PMID 18324785, 20943248, 28728110, 29427707, 33049310]; trifloxystrobin [PMID 30818834]; triflumizole [PMID 33049310]; trifluralin [PMID 33049310]; trifluridine [PMID 30818834]; triphenyl phosphate [PMID 24051214, 26778350, 28728110, 33049310]; tris(2-chloroethyl) phosphate; triticonazole [PMID 33049310]; troglitazone [PMID 17409431, 25669987, 33049310]; tyrphostin AG 1478 [PMID 16472761, 24555532, 25841994]; undecan-2-one; valproic acid [PMID 15103026, 23179753, 23892311, 24383497, 26272509, 27188386 and 3 more]; valsartan [PMID 12846741]; vincaleukoblastine [PMID 28086195].
AR is affected by vinclozolin [PMID 9846162, 10053169, 11861974, 11861975, 11985887, 12377982 and 26 more]; volatile organic compound [PMID 32699268]; vorinostat [PMID 17218635, 17593366, 26272509, 27188386, 30818834]; zearalenone [PMID 18324785, 21803136, 25455890, 27481073]; zinc oxide [PMID 22083529]; zingerone.
AR is in a complex with ABCC4; ATR; BLOC1S1; BRD4; BRD8; CCND1; CHD9; CLU; CNOT1; CREBBP; DHX30; EED; EGFR; EP300; ERG; ESR1; EZH2; G3BP1; GAS6; GNAQ; GSN; HELZ2; HR; HSP90AA1; IGFBP3.
AR is in a complex with ILK; ITGB3BP; JMJD1C; JUN; KAT2B; KAT5; KIF11; KLK2; KLK3; LCOR; MAK [PMID 16951154]; MED1; MEN1; MGMT; MIR21; MTA1; MYC; NCOA1; NCOA2; NCOA3 [PMID 16951154]; NCOA4; NCOA6; NCOR1; NCOR2; NELFB.
AR is in a complex with NFKBIB; NKX3-1; NR0B1; NR0B2; NRBF2; NRIP1; NSD1; PAK6; PELP1; PGR; PHB1; PIAS2; PNRC1; PNRC2; PPARGC1A; PPRC1; PRAME; PRDM2; RAD9A; RBL2; RELA; RORA; SCGB2A1; SLC30A9; SMARCA2.
AR is in a complex with SMARCA4; SP1; SQSTM1; SRC; SUZ12; TGFB1I1; TMPRSS2; TRAF6; TRERF1; TRIM24; TRIP4; TRRAP; UBE3A; UGT2B15; UGT2B17; ZNHIT3.